Reaction: Reduced glutathione + RX <-> HX + R-S-Glutathione (SABIO-RK)

Glycine max: glutathione transferase (EC 2.5.1.18), HSP26-A (P32110). Source: Characterization of the ligandin site of maize glutathione S-transferase I (PMID 15196053).
  - RX + Reduced glutathione => HX + R-S-Glutathione; inhibited by VBAR
Homo sapiens: glutathione transferase (EC 2.5.1.18), GSTA1 (P08263). Source: Characterization of the ligandin site of maize glutathione S-transferase I (PMID 15196053).
  - Reduced glutathione + RX => R-S-Glutathione + HX; inhibited by VBAR
Saccharomyces cerevisiae: glutathione transferase (EC 2.5.1.18), GTO1 (P48239). Source: Saccharomyces cerevisiae cells have three Omega class glutathione S-transferases acting as 1-Cys thiol transferases (PMID 16709151).
  - Reduced glutathione + RX => HX + R-S-Glutathione; rate law Hill Cooperativity; recombinant; Vmax 8.133e-05 g/(s g, concentration(Reduced glutathione) 0 to 0.005 M, Hill coefficient(Reduced glutathione) 2.36, S_half(Reduced glutathione) 0.00113 M
Saccharomyces cerevisiae: glutathione transferase (EC 2.5.1.18), GTO3 (Q04806). Source: Saccharomyces cerevisiae cells have three Omega class glutathione S-transferases acting as 1-Cys thiol transferases (PMID 16709151).
  - RX + Reduced glutathione => HX + R-S-Glutathione; rate law Hill Cooperativity; recombinant; S_half(Reduced glutathione) 0.0014 M, Vmax 5.45e-05 g/(s g, concentration(Reduced glutathione) 0 to 0.005 M, Hill coefficient(Reduced glutathione) 4.29
Saccharomyces cerevisiae: tRNA dimethylallyltransferase (EC 2.5.1.75), ECM4 (P36156). Source: Saccharomyces cerevisiae cells have three Omega class glutathione S-transferases acting as 1-Cys thiol transferases (PMID 16709151).
  - Reduced glutathione + RX => R-S-Glutathione + HX; rate law Hill Cooperativity; recombinant; S_half(Reduced glutathione) 0.00142 M, concentration(Reduced glutathione) 0 to 0.005 M, Hill coefficient(Reduced glutathione) 2.43, Vmax 0.0001538 g/(s g
Zea mays: glutathione transferase (EC 2.5.1.18), GST1 (P12653). Source: Characterization of the ligandin site of maize glutathione S-transferase I (PMID 15196053).
  - Reduced glutathione + RX => R-S-Glutathione + HX; inhibited by VBAR
  - RX + Reduced glutathione => R-S-Glutathione + HX; inhibited by CB3GA
  - Reduced glutathione + RX => HX + R-S-Glutathione; inhibited by CB3GA
  - RX + Reduced glutathione => HX + R-S-Glutathione; inhibited by CB3GA
  - RX + Reduced glutathione => HX + R-S-Glutathione; inhibited by Gibberellin A3, VBAR
  - Reduced glutathione + RX => HX + R-S-Glutathione; inhibited by Indolebutyric acid, VBAR
  - Reduced glutathione + RX => R-S-Glutathione + HX; inhibited by 2-Naphthoxyacetic acid, VBAR
  - RX + Reduced glutathione => HX + R-S-Glutathione; inhibited by 2,4-Dichlorophenoxyacetate, VBAR
  - RX + Reduced glutathione => R-S-Glutathione + HX; inhibited by VBAR, Kinetin
  - RX + Reduced glutathione => R-S-Glutathione + HX; inhibited by Luteolin, VBAR